nagilactone C
Mus musculus, Comparative Toxicogenomics Database, MeSH C004552

Effects on cell and tissue processes:
- nagilactone C results in decreased cellular metabolic process, in Blood, Cell Line, Tumor (PMID 1240811)
